Relations of Homo sapiens taurolithocholate in HumanCyc, through Pathway Commons
These relations were computed from reaction records, so a cited paper may support only one of the underlying steps.

taurolithocholate is used to produce adenosine 3',5'-bismonophosphate(4-) [PMID 2268288]; taurolithocholic acid sulfate(2-).
taurolithocholate reacts with 3'-phosphonato-5'-adenylyl sulfate(4-) [PMID 2268288].